Cpp3p localizes to the periphery and vacuolar membrane, while Mnc1p is cytoplasmic
GO-CAM causal activity model. Organism: Saccharomyces cerevisiae S288C.
Gene products: CPP3, MNC1

Activities:
1. activity of MNC1 [direct assay: PMID 37239347]
   occurs in: cytoplasm [PMID 37239347]
2. activity of CPP3 [direct assay: PMID 37239347]
   occurs in: vacuolar membrane [PMID 37239347]
3. activity of CPP3 [direct assay: PMID 37239347]
   occurs in: cell periphery [PMID 37239347]